Olfr1030 (MGI:MGI:3030864)
GO-CAM causal activity model. Organism: Mus musculus.

Annotated activities:
- Or5m5 acts causally upstream of or within sensory perception of smell [sequence alignment: PMID 14611657]
- Or5m5 acts causally upstream of or within G protein-coupled receptor signaling pathway [sequence alignment: PMID 14611657]
- Or5m5 has olfactory receptor activity [sequence alignment: PMID 14611657]
Other statements:
- Or5m5 (located in membrane) [sequence alignment: PMID 14611657]